Participants:
- 2-(9Z-octadecenoyl)-glycerol [2-oleoylglycerol]: CHEBI:73990; formula C21H40O4, charge 0; SMILES CCCCCCCC/C=C\CCCCCCCC(=O)OC(CO)CO
- butanoyl-CoA [butyryl-CoA(4−)]: CHEBI:57371; formula C25H38N7O17P3S, charge -4; SMILES CCCC(=O)SCCNC(=O)CCNC(=O)[C@H](O)C(C)(C)COP(=O)([O-])OP(=O)([O-])OC[C@H]1O[C@@H](n2cnc3c(N)ncnc32)[C@H](O)[C@@H]1OP(=O)([O-])[O-]
- 1-butanoyl-2-(9Z)-octadecenoyl-sn-glycerol [1-butyryl-2-oleoyl-sn-glycerol]: CHEBI:75443; formula C25H46O5, charge 0; SMILES CCCCCCCC/C=C\CCCCCCCC(=O)O[C@@H](CO)COC(=O)CCC
- CoA [coenzyme A(4−)]: CHEBI:57287; formula C21H32N7O16P3S, charge -4; SMILES CC(C)(COP(=O)([O-])OP(=O)([O-])OC[C@H]1O[C@@H](n2cnc3c(N)ncnc32)[C@H](O)[C@@H]1OP(=O)([O-])[O-])[C@@H](O)C(=O)NCCC(=O)NCCS
Reaction SMILES (left to right): CCCCCCCC/C=C\CCCCCCCC(=O)OC(CO)CO.CCCC(=O)SCCNC(=O)CCNC(=O)[C@H](O)C(C)(C)COP(=O)([O-])OP(=O)([O-])OC[C@H]1O[C@@H](N2C=NC3=C2N=CN=C3N)[C@H](O)[C@@H]1OP(=O)([O-])[O-]>>CCCCCCCC/C=C\CCCCCCCC(=O)O[C@@H](CO)COC(=O)CCC.CC(C)(COP(=O)([O-])OP(=O)([O-])OC[C@H]1O[C@@H](N2C=NC3=C2N=CN=C3N)[C@H](O)[C@@H]1OP(=O)([O-])[O-])[C@@H](O)C(=O)NCCC(=O)NCCS
Status: approved, chemically balanced.

These participants make up RHEA:38051: 2-(9Z-octadecenoyl)-glycerol + butanoyl-CoA = 1-butanoyl-2-(9Z)-octadecenoyl-sn-glycerol + CoA
Gene Ontology function: GO:0003846 2-acylglycerol O-acyltransferase activity
Specific form of: a 2-acylglycerol + an acyl-CoA = a 1,2-diacyl-sn-glycerol + CoA (RHEA:32947); 2-(9Z-octadecenoyl)-glycerol + butanoyl-CoA = 1-butanoyl-2-(9Z-octadecenoyl)-glycerol + CoA (RHEA:77271)
